Pathway: Amino-acid degradation
Organism: Escherichia coli O127:H6 (strain E2348/69 / EPEC)

Class: Amino-acid degradation

Member: Glutarate 2-hydroxylase, gene glaH (E2348C_2922), UniProt B7UH78, EC 1.14.11.64
  glutarate + 2-oxoglutarate + O2 => (S)-2-hydroxyglutarate + succinate + CO2 [RHEA:13821]
  Cofactors: Fe(2+)
  Evidence for the pathway: by sequence model
Member: Gamma-aminobutyraldehyde dehydrogenase, gene patD (E2348C_1584), UniProt B7URJ0, EC 1.2.1.19, 1.2.1.-
  4-aminobutanal + NAD(+) + H2O => 4-aminobutanoate + NADH + 2 H(+) [RHEA:19105]
  5-aminopentanal + NAD(+) + H2O => 5-aminopentanoate + NADH + 2 H(+) [RHEA:61632]
  Function: Catalyzes the oxidation 4-aminobutanal (gamma-aminobutyraldehyde) to 4-aminobutanoate (gamma-aminobutyrate or GABA). This is the second step in one of two pathways for putrescine degradation, where putrescine is converted into 4-aminobutanoate via 4-aminobutanal. Also functions as a 5-aminopentanal dehydrogenase in a a L-lysine degradation pathway to succinate that proceeds via cadaverine, glutarate and L-2-hydroxyglutarate.
  Evidence for the pathway: by sequence model
